Causal activity model. Organism: Danio rerio.

1. activity of pomgnt1 [mutant phenotype: PMID 32385361]
   occurs in: secretory vesicle [PMID 32385361]
   is causally upstream of or within eye morphogenesis [mutant phenotype: PMID 32385361]

Gene products: pomgnt1

Model: Eye morphogenesis enabled by pomgnt1 Drer